Organism: Gallus gallus
Source: PhosphoSitePlus regulatory sites

Modified sites with a known effect (4):
- S338 phosphorylation: RPRGQRDsSYYWEIE | function: intracellular localization; enzymatic activity, induced | process: apoptosis, inhibited | PMID 12843393; 12952943
- S339 phosphorylation: PRGQRDSsYYWEIEA | function: intracellular localization | process: apoptosis, inhibited | PMID 12843393
- Y340 phosphorylation: RGQRDSSyYWEIEAS | function: enzymatic activity, induced | process: apoptosis, inhibited | PMID 12843393; 12952943
- Y341 phosphorylation: GQRDSSYyWEIEASE | function: enzymatic activity, induced | process: apoptosis, inhibited | PMID 12843393; 12952943

Protein: RAF1 (Raf-1 proto-oncogene, serine/threonine kinase)
Protein type: EC 2.7.11.1; KINASE; Kinase, protein; Oncoprotein; Protein kinase, Ser/Thr (non-receptor); Protein kinase, TKL
UniProt: P05625
